Caption: Scheme of molecular mechanisms that obesity can influence during carcinogenesis of the mammary gland. The abnormal increase of leptin levels in obesity is an event which can positively regulate transcription of genes associated with tumor growth and proliferation such as Cadh-1 and CP450Arom, respectively. Solid lines indicate a mechanism or pathway established experimentally. Dashed lines indicate a mechanism or pathway not determined yet. Arrowheads indicate upregulation and flattened heads indicate downregulation
Paper: Effects of the lifestyle habits in breast cancer transcriptional regulation. Marco Allán Pérez-Solis, et al. Cancer Cell Int. 2016;16:7. PMC4752785, F1
Pathway figure: Scheme of molecular mechanisms that obesity can influence during carcinogenesis of the mammary gland
